Reaction: Na+ + Glutarate <-> Na+ + Glutarate (SABIO-RK)

Homo sapiens: enzyme, SLC13A2 (Q13183). Source: Functional differences between rabbit and human Na(+)-dicarboxylate cotransporters, NaDC-1 and hNaDC-1 (PMID 8946005).
  Glutarate + Na+ => Na+ + Glutarate; tissue proximal tubule; rate law Michaelis-Menten; recombinant; pH 7.5; Vmax 1.278e-12 ± 3.056e-13 mol/s, Km(Glutarate) 0.0057 ± 0.0024 M, concentration(Glutarate) 0.0001 to 0.0075 M, concentration(Na+) 0.1 M
Oryctolagus cuniculus: enzyme, SLC13A2 (Q28615). Source: Functional differences between rabbit and human Na(+)-dicarboxylate cotransporters, NaDC-1 and hNaDC-1 (PMID 8946005).
  Glutarate + Na+ => Na+ + Glutarate; tissue proximal tubule; rate law Michaelis-Menten; recombinant; pH 7.5; concentration(Na+) 0.1 M, Km(Glutarate) 0.0073 ± 0.0018 M, concentration(Glutarate) 0 to 0.0075 M, Vmax 1.528e-12 ± 2.222e-13 mol/s